Organism: Homo sapiens
Source: DisGeNet, disease

Members (5):
CAT, KEAP1, MPO, NFE2L2, TP53

Category: Keratoma